Janus kinase (JAK)/Signal transducer and activator of transcription (STAT) and Transforming growth factor (TGF)-beta pathways activation leading to reproductive failure
Adverse outcome pathway 208, AOP-Wiki. Short name: JAK/STAT and TGF-beta  pathways activation leading to reproductive failure

Abstract:
Titanium dioxide nanoparticles (TiO2NPs) are widely used nanoparticles (NPs) , whose catalytic activity is mainly due to photoactivation. UV activation influences toxicity of TiO2NPs, so in this AOP, UV-activated TiO2 nanoparticles were used as stressors. This AOP is constituted the KEs as JAK/STAT and TGF-beta pathways activation and AO as reproductive failure.

Events in order:
1. Key event: Activation, JAK/STAT pathway [cellular level]
2. Key event: Activation, TGF-beta pathway [cellular level]
3. Adverse outcome: Reproductive failure [individual level]

Causal links:
- Activation, JAK/STAT pathway -> Activation, TGF-beta pathway (adjacent)
- Activation, TGF-beta pathway -> Reproductive failure (adjacent)

Prototypical stressors: UV-activated Titanium dioxide nanoparticles

Taxa (evidence): Caenorhabditis elegans
Life stages: All life stages
Sex: Unspecific